dATP drain in Arabidopsis thaliana
Subsystem of OptFlux repository model AraGEM, a genome-scale metabolic model of Arabidopsis thaliana. It holds 1 reaction.

1. Bc31
   dATP_c [cytosol] → dATP_biomass [biomass] + Pyrophosphate_c [cytosol]